4,4'-diiodobiphenyl
Homo sapiens, Comparative Toxicogenomics Database, MeSH C065775

Interactions in context:
- 4,4'-diiodobiphenyl binds to and results in increased activity of THRA protein (PMID 15585367)
